Organism: Brassica rapa
Source: GreenCells
Tissue: leaf

Markers from single-cell data (lncRNA) (5):
- BRAP_LNC007238
- BRAP_LNC002693
- LOC103835785 (uncharacterized LOC103835785)
- LOC103833406 (uncharacterized LOC103833406)
- LOC103836785 (uncharacterized LOC103836785)

Cell type: Guard  cells, leaf
